Caption: The canonical Wnt pathway, without (A) and with (B) ligand [after ()]. Only the components discussed in this review are shown.
Paper: Drug screening in Drosophila; why, when, and when not?. Tin Tin Su. Wiley Interdiscip Rev Dev Biol. ;8(6):e346-e346. PMC6786905, F1
Pathway figure: Canonical Wnt pathway, without (A) and with (B) ligand [after ()]
